MNXR170589: reaction in the MetaNetX namespace

Reaction: UDP + H(+) + calcidiol 25-O-(beta-D-glucuronide) = UDP-alpha-D-glucuronate + calcidiol
Mass and charge balanced.
Compounds:
- UDP (MNXM1102128; chebi:58223), C9H11N2O12P2, charge -3, SMILES O=C1C=CN([C@@H]2O[C@H](COP(=O)([O-])OP(=O)([O-])[O-])[C@@H](O)[C@H]2O)C(=O)N1
- H(+) (MNXM1; mnx:PROTON), H, charge 1, SMILES [H+]
- calcidiol 25-O-(beta-D-glucuronide) (MNXM745758; chebi:139277), C33H51O8, charge -1, SMILES C=C1CC[C@H](O)C/C1=C/C=C1\CCC[C@]2(C)[C@@H]([C@H](C)CCCC(C)(C)O[C@@H]3O[C@H](C(=O)[O-])[C@@H](O)[C@H](O)[C@H]3O)CC[C@@H]12
- UDP-alpha-D-glucuronate (MNXM1104890; chebi:58052), C15H19N2O18P2, charge -3, SMILES O=C1C=CN([C@@H]2O[C@H](COP(=O)([O-])OP(=O)([O-])O[C@H]3O[C@H](C(=O)[O-])[C@@H](O)[C@H](O)[C@H]3O)[C@@H](O)[C@H]2O)C(=O)N1
- calcidiol (MNXM1371240; chebi:17933), C27H44O2, charge 0, SMILES C=C1CC[C@H](O)C/C1=C/C=C1\CCC[C@]2(C)[C@@H]([C@H](C)CCCC(C)(C)O)CC[C@@H]12

The same reaction in each source database:
- Rhea 55840: calcidiol + UDP-alpha-D-glucuronate = calcidiol 25-O-(beta-D-glucuronide) + UDP + H(+)
